# 46, XY Disorders of Sex Development
Organism: Homo sapiens
Source: DisGeNet, disease

Members (3):
1. CYP11A1, LHCGR, NR5A1